# class a rhodopsin peptide kisspeptin
Organism: Homo sapiens
Source: GPCRdb, functional category of intercellular communication
Parent category: receptor

Members (1):
- KISS1R